MNXR169022: reaction in the MetaNetX namespace

Reaction: 2 Fe(II)-[cytochrome c] (MNXM1090057) + L-ascorbate (MNXM727871) = 2 Fe(III)-[cytochrome c] (MNXM1090881) + L-gulono-1,4-lactone (MNXM1105120)
Not balanced or not checked.

The same reaction in each source database:
- Rhea 47248: L-gulono-1,4-lactone + 2 Fe(III)-[cytochrome c] = L-ascorbate + 2 Fe(II)-[cytochrome c] + 3 H(+)
